2-deoxy-D-ribose 1-phosphate degradation in Escherichia coli O81 (strain ED1a)

Class: Carbohydrate degradation

Sub-pathway: D-glyceraldehyde 3-phosphate and acetaldehyde from 2-deoxy-alpha-D-ribose 1-phosphate
Step 1 of 2: Phosphopentomutase, gene deoB (ECED1_5254), UniProt B7MTC9, EC 5.4.2.7
  2-deoxy-alpha-D-ribose 1-phosphate = 2-deoxy-D-ribose 5-phosphate [RHEA:27658]
  alpha-D-ribose 1-phosphate = D-ribose 5-phosphate [RHEA:18793]
  Cofactors: Mn(2+)
  Location: Cytoplasm
  Evidence for the pathway: by sequence model
Step 2 of 2: Deoxyribose-phosphate aldolase, gene deoC (ECED1_5252), UniProt B7N2V7, EC 4.1.2.4
  2-deoxy-D-ribose 5-phosphate = D-glyceraldehyde 3-phosphate + acetaldehyde [RHEA:12821]
  Location: Cytoplasm
  Function: Catalyzes a reversible aldol reaction between acetaldehyde and D-glyceraldehyde 3-phosphate to generate 2-deoxy-D-ribose 5-phosphate.
  Evidence for the pathway: by sequence model
